10-cis-heptadecenoyl-CoA degradation (yeast)

Source: MetaCyc pathway diagram

Processes:
1. 10-cis-heptadecenoyl-CoA + 2 H2O + 2 coenzyme A + 2 O2 + 2 NAD+ => 2 NADH + 2 H+ + 2 acetyl-CoA + 6-cis-tridecenoyl-CoA + 2 hydrogen peroxide
2. O2 + 6-cis-tridecenoyl-CoA => hydrogen peroxide + 2-trans,6-cis-tridecadienoyl-CoA
   catalysed by: fatty-acyl coenzyme A oxidase [peroxisome]
3. 2-trans,6-cis-tridecadienoyl-CoA + H2O => (3R)-hydroxy, 6-cis-tridecenoyl-CoA
   catalysed by: peroxisomal multifunctional enzyme type 2
4. NAD+ + (3R)-hydroxy, 6-cis-tridecenoyl-CoA => H+ + 6-cis, 3-oxo-tridecenoyl-CoA + NADH
   catalysed by: peroxisomal multifunctional enzyme type 2
5. coenzyme A + 6-cis, 3-oxo-tridecenoyl-CoA => 4-cis-undecenoyl-CoA + acetyl-CoA
   catalysed by: 3-ketoacyl-CoA thiolase / 3-oxoacyl CoA thiolase
6. 4-cis-undecenoyl-CoA + O2 => hydrogen peroxide + 2-trans, 4-cis-undecadienoyl-CoA
   catalysed by: fatty-acyl coenzyme A oxidase [peroxisome]
7. H+ + NADPH + 2-trans, 4-cis-undecadienoyl-CoA => (3E)-undec-3-enoyl-CoA + NADP+
   catalysed by: 2,4-dienoyl-CoA reductase
8. (3E)-undec-3-enoyl-CoA => (3E)-undec-2-enoyl-CoA
   catalysed by: Δ3-Δ2 -enoyl-CoA isomerase
9. H2O + (3E)-undec-2-enoyl-CoA => (3R)-hydroxy-undecanoyl-CoA
   catalysed by: peroxisomal multifunctional enzyme type 2
10. (3R)-hydroxy-undecanoyl-CoA + coenzyme A + H2O + O2 + NAD+ => (3R)-hydroxy-nonanoyl-CoA + NADH + H+ + acetyl-CoA + hydrogen peroxide
11. O2 + NAD+ + (3R)-hydroxy-nonanoyl-CoA + coenzyme A + H2O => 3-hydroxy-heptanoyl-CoA + acetyl-CoA + H+ + NADH + hydrogen peroxide
12. O2 + NAD+ + H2O + 3-hydroxy-heptanoyl-CoA + coenzyme A => H+ + acetyl-CoA + hydrogen peroxide + 3-hydroxypentanoyl-CoA + NADH

Identifier: PWY-7337
